Relations of Homo sapiens L-ornithinium(1+) in HumanCyc, through Pathway Commons
These relations were computed from reaction records, so a cited paper may support only one of the underlying steps.

L-ornithinium(1+) is used to produce L-glutamic 5-semialdehyde zwitterion [PMID 1737786, 6819292, 9514741]; proteinogenic amino acid.
L-ornithinium(1+) reacts with 2-oxo monocarboxylic acid.